Reaction: UDP + (Gal)4 (GalNAc)1 (Glc)1 (GlcNAc)2 (LFuc)1 (Cer)1 = (Gal)3 (GalNAc)1 (Glc)1 (GlcNAc)2 (LFuc)1 (Cer)1 + UDP-alpha-D-galactose
Not balanced or not checked.
Compounds:
- UDP (MNXM1102128; chebi:58223), C9H11N2O12P2, charge -3, SMILES O=C1C=CN([C@@H]2O[C@H](COP(=O)([O-])OP(=O)([O-])[O-])[C@@H](O)[C@H]2O)C(=O)N1
- (Gal)4 (GalNAc)1 (Glc)1 (GlcNAc)2 (LFuc)1 (Cer)1 (MNXM9476; biggM:galacgalfucgalacglcgal14acglcgalgluside_hs)
- (Gal)3 (GalNAc)1 (Glc)1 (GlcNAc)2 (LFuc)1 (Cer)1 (MNXM1104473; biggM:acgalfucgalacglcgal14acglcgalgluside_hs), C73H125N4O42*, charge 0, SMILES [*]C(=O)N[C@@H](CO[C@@H]1O[C@H](CO)[C@@H](O[C@@H]2O[C@H](CO)[C@H](O)[C@H](O[C@@H]3O[C@H](CO)[C@@H](O[C@@H]4O[C@H](CO)[C@H](O)[C@H](O[C@@H]5O[C@H](CO)[C@@H](O[C@@H]6O[C@H](CO)[C@H](O)[C@H](O[C@H]7O[C@H](CO)[C@H](O)[C@H](O)[C@H]7NC(C)=O)[C@H]6O[C@@H]6O[C@@H](C)[C@@H](O)[C@@H](O)[C@@H]6O)[C@H](O)[C@H]5NC(C)=O)[C@H]4O)[C@H](O)[C@H]3NC(C)=O)[C@H]2O)[C@H](O)[C@H]1O)[C@H](O)/C=C/CCCCCCCCCCCCC
- UDP-alpha-D-galactose (MNXM1104754; chebi:66914), C15H22N2O17P2, charge -2, SMILES O=C1C=CN([C@@H]2O[C@H](COP(=O)([O-])OP(=O)([O-])O[C@H]3O[C@H](CO)[C@H](O)[C@H](O)[C@H]3O)[C@@H](O)[C@H]2O)C(=O)N1

The same reaction in each source database:
- BiGG: H+ + (Gal)4 (GalNAc)1 (Glc)1 (GlcNAc)2 (LFuc)1 (Cer)1 + UDP C9H11N2O12P2 = UDPgalactose + (Gal)3 (GalNAc)1 (Glc)1 (GlcNAc)2 (LFuc)1 (Cer)1

Names: UDP-GlcNAc:betaGal beta-1,3-N-acetylglucosaminyltransferase 3, Golgi apparatus

Source identifiers: BiGG B3GNT313g
MetaNetX MNXR96179
